Candidate Homo sapiens genes, from OCR of the figure and alias matching: BAD, FOXO1, PTEN

Paper: PMC5990418
Pathway figure: Getting the “kill” into “shock and kill”: strategies to eliminate latent HIV
